D-alanyl-D-alanine endopeptidase (pbpG, b2134, UniProt P0AFI5); also called DD-endopeptidase, Penicillin-binding protein 7, PBP-7

Organism: Escherichia coli K-12 MG1655
EC: 3.4.21.-
Location: Periplasm
General function: Involved in serine-type D-Ala-D-Ala carboxypeptidase activity
Specific function: Cell wall formation. May play a specialized role in remodeling the cell wall. Specifically hydrolyze the DD- diaminopimelate-alanine bonds in high-molecular-mass murein sacculi

Reactions
peptidoglycan D-alanyl-DAP crosslink + Water <=> peptidoglycan tetrapeptide, glycan chain 2 + peptidoglycan tetrapeptide, glycan chain 1
Water + three disacharide linked murein units (tetrapeptide crosslinked tetrapeptide (A2pm->D-ala) & tetrapeptide corsslinked tetrapeptide (A2pm->D-ala)) (middle of chain) => three disacharide linked murein units (tetrapeptide crosslinked tetrapeptide (A2pm->D-ala), one uncrosslinked tetrapaptide) (middle of chain)
Water + two disacharide linked murein units, pentapeptide crosslinked tetrapeptide (A2pm->D-ala) (middle of chain) => two linked disacharide pentapeptide and tetrapeptide murein units (uncrosslinked, middle of chain)
Water + two disacharide linked murein units, tetrapeptide corsslinked tetrapeptide (A2pm->D-ala) (middle of chain) => two linked disacharide tetrapeptide murein units (uncrosslinked, middle of chain)
Water + two disacharide linked murein units, tripeptide crosslinked tetrapeptide (A2pm->D-ala) (middle of chain) => two linked disacharide tetrapeptide and tripeptide murein units (uncrosslinked, middle of chain)

Metabolites
Water

Gene Ontology
Function: carboxypeptidase activity; catalytic activity; exopeptidase activity; hydrolase activity; peptidase activity; peptidase activity, acting on L-amino acid peptides; serine-type carboxypeptidase activity; serine-type D-Ala-D-Ala carboxypeptidase activity
Process: macromolecule metabolic process; metabolic process; protein metabolic process; proteolysis

References
PMID 9278503, PMID 6386470, PMID 16738553, PMID 7721700, PMID 7925376